A mathematical model

Component OB_p
  values: OB_p = 0.0006194, D_OB_u = 0.0007 first order rate constant, pd_OB_p = 0 first order rate constant
  d(OB_p)/dtime = D_OB_u * pi_TGF_beta_act - D_OB_p * pi_TGF_beta_rep * OB_p + pd_OB_p
Component OB_a
  values: OB_a = 0.0005584, A_OB_a = 0.189 first order rate constant, pd_OB_a = 0 first order rate constant
  d(OB_a)/dtime = D_OB_p * pi_TGF_beta_rep * OB_p - A_OB_a * OB_a + pd_OB_a
Component OC_a
  values: OC_a = 0.000807, A_OC_a = 0.7 first order rate constant, pd_OC_a = 0 first order rate constant
  d(OC_a)/dtime = D_OC_p * pi_RANKL_act - A_OC_a * pi_TGF_beta_act * OC_a + pd_OC_a
  D_OC_p = {0.021 if time > 0 and time <= 100; otherwise 0.0021}
Component BV
  values: BV = 100, OC_a_initial = 1, OB_a_initial = 1, k_form = 1.571 first order rate constant, k_res = 200 first order rate constant
  d(BV)/dtime = k_form * (OB_a - OB_a_initial) - k_res * (OC_a - OC_a_initial)
Component TGF_beta
  values: KD_TGF_repress = 0.001416 pM, KD_TGF_activate = 0.004545 pM, alpha = 1 pM
  pi_TGF_beta_act = alpha * OC_a / (KD_TGF_activate + alpha * OC_a)
  pi_TGF_beta_rep = 1 / (1 + alpha * OC_a / KD_TGF_repress)
Component PTH
  values: beta_PTH = 250 flux, Deg_PTH = 86 first order rate constant, P_PTH_d = 0 flux, KD_PTH_repress = 150 pM, KD_PTH_activate = 0.2226 pM
  pi_PTH_act = PTH_tot / (PTH_tot + KD_PTH_activate)
  pi_PTH_rep = 1 / (1 + PTH_tot / KD_PTH_repress)
  PTH_tot = (beta_PTH + P_PTH_d) / Deg_PTH
Component OPG
  values: beta_OPG = 1.625e+08 flux, beta1_OB_p_OPG = 0, beta2_OB_a_OPG = 1, OPG_max = 2e+08 pM, P_OPG_d = 0 flux, Deg_OPG = 0.35 first order rate constant
  OPG = (P_OPG_d + OPG_eff) / (OPG_eff / OPG_max + Deg_OPG)
  OPG_eff = (beta1_OB_p_OPG * beta_OPG * OB_p + beta2_OB_a_OPG * beta_OPG * OB_a) * pi_PTH_rep
  prod_OPG = OPG_eff * (1 - OPG / OPG_max) + P_OPG_d
  Degr_OPG = Deg_OPG * OPG
Component RANKL
  values: K_A2_RANKL = 0.03412, K_A1_RANKL = 0.001, RANK = 10 pM, R_RANKL = 2.703e+06, P_RANKL_d = 0 flux, R1_OB_p_RANKL = 1 pM, R2_OB_a_RANKL = 0 pM, beta_RANKL = 16840 flux, Deg_RANKL = 10.13 first order rate constant, KD_RANKL_activate = 4.457 pM
  RANKL = (beta_RANKL + P_RANKL_d) / (RANKL_tot * (beta_RANKL / RANKL_eff + Deg_RANKL))
  RANKL_eff = (K_RANKL_OB_p * OB_p + K_RANKL_OB_a * OB_a) * pi_PTH_act
  K_RANKL_OB_p = R1_OB_p_RANKL * R_RANKL
  K_RANKL_OB_a = R2_OB_a_RANKL * R_RANKL
  RANKL_tot = 1 + K_A2_RANKL * RANK + K_A1_RANKL * OPG
  pd_RANKL = beta_RANKL * (1 - RANKL * RANKL_tot / RANKL_eff) - Deg_RANKL * RANKL * RANKL_tot + P_RANKL_d
  pi_RANKL_act = RANKL_RANK / (KD_RANKL_activate + RANKL_RANK)
  OPG_RANKL = K_A1_RANKL * OPG * RANKL
  RANKL_RANK = K_A2_RANKL * RANKL * RANK
Component model_parameters
  values: D_OB_p = 0.2674 first order rate constant

This is Model structure and control of bone remodeling: a theoretical study (CellML model, repository ModelEngineering/ExplorerSB).

Publication: PMID 18514606

This CellML model runs in both OpenCell and COR to reproduce the published results (figure 5). The units have been checked and they are consistent. This particular version of the model has an increased rate of osteoclast differentiation (D_OC_p) for the first 100 days, and the values for "model 1" have been taken from table 2 of the published paper. This CellML model translation was based on the author's original Matlab code and we would like to thank them for sharing this code with us.
ABSTRACT: It is generally accepted that RANKL is highly expressed in osteoblast precursor cells while OPG is highly expressed in mature osteoblasts, but to date no functional utility to the BMU has been proposed for this particular ligand-decoy-receptor expression profile. As discovered in the mid 90s, the RANK-RANKL-OPG signaling cascade is a major signaling pathway regulating bone remodeling. In this paper we study theoretically the functional implications of particular RANKL/OPG expression profiles on bone volume. For this purpose we formulate an extended bone-cell dynamics model describing functional behaviour of basic multicellular units (BMUs) responsible for bone resorption and formation. This model incorporates the RANK-RANKL-OPG signaling together with the regulating action of TGF-beta on bone cells. The bone-cell population model employed here builds on the work of Lemaire et al. (2004) [1], but incorporates the following significant modifications: (i) addition of a rate equation describing changes in bone volume with time as the key 'output function' tracking functional behaviour of BMUs, (ii) a rate equation describing release of TGF-beta from the bone matrix, (iii) expression of OPG and RANKL on both osteoblastic cell lines, and (iv) modified activator/repressor functions. Using bone volume as a functional selection criterion, we find that there is a preferred arrangement for ligand expression on particular cell types, and further, that this arrangement coincides with biological observations. We then investigate the model parameter space combinatorially, searching for preferred 'groupings' of changes in differentiation rates of various cell types. Again, a criterion of bone volume change is employed to identify possible ways of optimally controlling BMU responses. While some combinations of changes in differentiation rates are clearly unrealistic, other combinations of changes in differentiation rates are potentially functionally significant. Most importantly, the combination of parameter changes representing the signaling pathway for TGF-beta gives a unique result that appears to have a clear biological rationale. The methodological approach for the investigation of model structure described here offers a theoretical explanation as to why TGF-beta has its particular suite of biological effects on bone-cell differentiation rates.
The original paper reference is cited below:
Model structure and control of bone remodeling: a theoretical study, Pivonka P, Zimak J, Smith DW, Gardiner BS, Dunstan CR, Sims NA, Martin TJ, Mundy GR, 2008, Bone, 43, 249-263. PubMed ID: 18514606